AKT3 (AKT serine/threonine kinase 3)
Homo sapiens, iPTMnet

Substrates (phosphorylation sites) (15):
- GSK3B (glycogen synthase kinase 3 beta): S9 (SIGNOR); PMID 23552696
- CASP9 (caspase 9): S196 (SIGNOR); PMID 9812896
- TBX3 (T-box transcription factor 3): S719 (SIGNOR); PMID 25595898
- IWS1 (interacts with SUPT6H, CTD assembly factor 1): S720 (SIGNOR); T721 (SIGNOR); PMID 24462114
- HSPB1 (heat shock protein family B (small) member 1): S82 (SIGNOR); PMID 19593530
- FOXO3 (forkhead box O3): S253 (SIGNOR); S315 (SIGNOR); T32 (SIGNOR); PMID 19188143
- STK3 (serine/threonine kinase 3): T117 (SIGNOR); PMID 20231902
- CREB1 (cAMP responsive element binding protein 1): S119 (SIGNOR); PMID 9829964
- POU5F1 (POU class 5 homeobox 1): T235 (SIGNOR); PMID 23041284
- BAD (BCL2 associated agonist of cell death): S118 (SIGNOR); S99 (SIGNOR); PMID 10949026
- BRAF (B-Raf proto-oncogene, serine/threonine kinase): S365 (neXtProt); S429 (neXtProt); S364 (SIGNOR); S428 (SIGNOR); PMID 18451171, 10869359
- AGO2 (argonaute RISC catalytic component 2): S387 (SIGNOR); PMID 18476811, 23603119
- CHUK (component of inhibitor of nuclear factor kappa B kinase complex): T23 (SIGNOR); PMID 19609947
- NOS3 (nitric oxide synthase 3): S615 (SIGNOR); PMID 24379783
- STK4 (serine/threonine kinase 4): T387 (SIGNOR); PMID 23431053
